cavin4b (ZFIN:ZDB-GENE-041212-87)
Organism: Danio rerio
Type: Gene Ontology causal activity model

Annotated activities:
- cavin4b acts causally upstream of or within T-tubule organization [mutant phenotype: PMID 27294373]
- cavin4b has no recorded molecular function [no data found: GO_REF:0000015]
- cavin4b acts causally upstream of or within skeletal muscle fiber development [mutant phenotype: PMID 27294373]